lncRNA: RP11-296A18.3 (long independently transcribed non-coding RNA 1562)
Species: Homo sapiens
Database: OmniPath curated lncRNA targets

Targets, direction not stated (1):
- FAF1 (Fas associated factor 1): ncRDeathDB; PMID 25280944
